RAD54B
Organism: Homo sapiens
Identifier: Q9Y620
Protein name: DNA repair and recombination protein RAD54B

Regulation collected from pathway and interaction resources:
1. CSNK1E (Casein kinase I isoform epsilon) acts on RAD54B [HPRD, PhosphoPoint, SPIKE; PMID 16189514]
2. DYRK2 (Dual specificity tyrosine-phosphorylation-regulated kinase 2) acts on RAD54B [HPRD, PhosphoPoint, SPIKE; PMID 16189514]
3. Binding partners, no direction known: CCDC33 [HPRD, SPIKE; PMID 16189514, 17145710]; CDC23 [HPRD, SPIKE; PMID 16189514]; DMC1 [HPRD, SPIKE; PMID 15164066, 16189514]; GORASP2 [HPRD, SPIKE; PMID 16189514, 16713569]; LNX1 [HPRD, HuRI, IntAct, SPIKE; PMID 16189514, 32296183, 16713569]; PSMA1 [HPRD, SPIKE; PMID 16189514, 16713569]; RAD51 [BioGRID, HINT, HPRD; PMID 16428451, 18718930, 10851248]; RIBC2 [HPRD, SPIKE; PMID 16189514]; TRAPPC6A [HPRD, SPIKE; PMID 16189514]; UBE2I [HPRD, SPIKE; PMID 16189514, 16713569]; ZNF580 [HPRD, SPIKE; PMID 16189514]

Intercellular roles and location: intracellular